Experimental Subsystems (pathway) (part 2 of 2)

ModelSEED model template for fungi. Each reaction is followed by the functional roles that bring it into a model.

24 UDP-N-acetylglucosamine + Isotetradecanoyllipoteichoic acid (n=24), linked, unsubstituted <=> 24 UDP + 24 H+ + Isotetradecanoyllipoteichoic acid (n=24), linked, N-acetyl-D-glucosamine (rxn10312; conditional)
  requires: Undecaprenyl-phosphate N-acetylglucosaminyl 1-phosphate transferase (EC 2.7.8.-)
24 CDPglycerol + Diglucosyl-1,2 diisopentadecanoylglycerol <=> 24 CMP + 24 H+ + Isopentadecanoyllipoteichoic acid (n=24), linked, unsubstituted (rxn10295; conditional)
  requires: CDP-glycerol:poly(glycerophosphate) glycerophosphotransferase (EC 2.7.8.12)
24 UDP-N-acetylglucosamine + Isopentadecanoyllipoteichoic acid (n=24), linked, unsubstituted <=> 24 UDP + 24 H+ + Isopentadecanoyllipoteichoic acid (n=24), linked, N-acetyl-D-glucosamine (rxn10313; conditional)
  requires: Undecaprenyl-phosphate N-acetylglucosaminyl 1-phosphate transferase (EC 2.7.8.-)
24 CDPglycerol + Diglucosyl-1,2 dianteisopentadecanoylglycerol <=> 24 CMP + 24 H+ + Anteisopentadecanoyllipoteichoic acid (n=24), linked, unsubstituted (rxn10296; conditional)
  requires: CDP-glycerol:poly(glycerophosphate) glycerophosphotransferase (EC 2.7.8.12)
24 UDP-N-acetylglucosamine + Anteisopentadecanoyllipoteichoic acid (n=24), linked, unsubstituted <=> 24 UDP + 24 H+ + Anteisopentadecanoyllipoteichoic acid (n=24), linked, N-acetyl-D-glucosamine (rxn10314; conditional)
  requires: Undecaprenyl-phosphate N-acetylglucosaminyl 1-phosphate transferase (EC 2.7.8.-)
24 CDPglycerol + Diglucosyl-1,2 diisohexadecanoylglycerol <=> 24 CMP + 24 H+ + Isohexadecanoyllipoteichoic acid (n=24), linked, unsubstituted (rxn10297; conditional)
  requires: CDP-glycerol:poly(glycerophosphate) glycerophosphotransferase (EC 2.7.8.12)
24 UDP-N-acetylglucosamine + Isohexadecanoyllipoteichoic acid (n=24), linked, unsubstituted <=> 24 UDP + 24 H+ + Isohexadecanoyllipoteichoic acid (n=24), linked, N-acetyl-D-glucosamine (rxn10315; conditional)
  requires: Undecaprenyl-phosphate N-acetylglucosaminyl 1-phosphate transferase (EC 2.7.8.-)
NAD + 6-Phospho-D-gluconate <=> NADH + CO2 + D-Ribulose5-phosphate (rxn11040; conditional)
  requires: 6-phosphogluconate dehydrogenase, decarboxylating (EC 1.1.1.44)
S-Adenosyl-L-methionine + Tetrahydropteroyltri-L-glutamate => S-Adenosyl-homocysteine + H+ + 5-Methyltetrahydropteroyltri-L-glutamate (rxn11944; conditional)
  requires: 5-methyltetrahydropteroyltriglutamate--homocysteine methyltransferase (EC 2.1.1.14)
H2O + ala-L-asp-L <=> L-Alanine + L-Aspartate (rxn12633; conditional)
  requires: Methionine aminopeptidase (EC 3.4.11.18) OR Cytosol aminopeptidase PepA (EC 3.4.11.1) OR Aminopeptidase YpdF (MP-, MA-, MS-, AP-, NP- specific) OR Membrane alanine aminopeptidase N (EC 3.4.11.2) OR Aminoacyl-histidine dipeptidase (Peptidase D) (EC 3.4.13.3) OR Isoaspartyl aminopeptidase (EC 3.4.19.5) OR Peptidase B (EC 3.4.11.23) OR Asp-X dipeptidase
L-Alanine [outside] + Na+ [outside] <=> L-Alanine [inside] + Na+ [inside] (rxn05215; conditional)
  requires: sodium/alanine symporter family protein
H+ [inside] + Na+ [outside] <=> H+ [outside] + Na+ [inside] (rxn05209; conditional)
  requires: (Na(+) H(+) antiporter subunit E (TC 2.A.63.1.2) AND Na(+) H(+) antiporter subunit G (TC 2.A.63.1.2) AND Na(+) H(+) antiporter subunit F (TC 2.A.63.1.2) AND Na(+) H(+) antiporter subunit D (TC 2.A.63.1.2) AND Na(+) H(+) antiporter subunit C (TC 2.A.63.1.2) AND Na(+) H(+) antiporter subunit A (TC 2.A.63.1.2) AND Na(+) H(+) antiporter subunit B (TC 2.A.63.1.2)) OR Na(+) H(+) antiporter subunit C (TC 2.A.63.1.3) OR sodium/hydrogen exchanger family protein OR Na(+) H(+) antiporter subunit D (TC 2.A.63.1.3) OR Na(+) H(+) antiporter subunit E (TC 2.A.63.1.3) OR Na+/H+ antiporter NhaA type OR Na(+) H(+) antiporter subunit A (TC 2.A.63.1.3) OR Na(+) H(+) antiporter subunit G (TC 2.A.63.1.3) OR Na+/H+ antiporter OR Na(+) H(+) antiporter subunit B (TC 2.A.63.1.3) OR NA+/H+ antiporter NapA OR (Na+/H+ antiporter NhaC AND Na+/H+ antiporter) OR Na(+) H(+) antiporter subunit F (TC 2.A.63.1.3)
L-Glutamate [outside] + Na+ [outside] <=> L-Glutamate [inside] + Na+ [inside] (rxn05298; conditional)
  requires: Sodium/glutamate symport protein OR Proton/sodium-glutamate symport protein OR Sodium/glutamate symporter
L-Glutamate + H+ + L-3-Cyanoalanine => H2O + CO2 + gamma-Glutamyl-3-aminopropiononitrile (rxn02792; conditional)
  requires: Gamma-glutamyltranspeptidase (EC 2.3.2.2)
H2O + gly-glu-L <=> L-Glutamate + Glycine (rxn12634; conditional)
  requires: Methionine aminopeptidase (EC 3.4.11.18) OR Cytosol aminopeptidase PepA (EC 3.4.11.1) OR Aminopeptidase YpdF (MP-, MA-, MS-, AP-, NP- specific) OR Membrane alanine aminopeptidase N (EC 3.4.11.2) OR Aminoacyl-histidine dipeptidase (Peptidase D) (EC 3.4.13.3) OR Isoaspartyl aminopeptidase (EC 3.4.19.5) OR Peptidase B (EC 3.4.11.23) OR Asp-X dipeptidase
H2O + Gly-Met <=> Glycine + L-Methionine (rxn12635; conditional)
  requires: Methionine aminopeptidase (EC 3.4.11.18) OR Cytosol aminopeptidase PepA (EC 3.4.11.1) OR Aminopeptidase YpdF (MP-, MA-, MS-, AP-, NP- specific) OR Membrane alanine aminopeptidase N (EC 3.4.11.2) OR Aminoacyl-histidine dipeptidase (Peptidase D) (EC 3.4.13.3) OR Isoaspartyl aminopeptidase (EC 3.4.19.5) OR Peptidase B (EC 3.4.11.23) OR Asp-X dipeptidase
H2O + H+ + met-L-ala-L <=> L-Alanine + L-Methionine (rxn12636; conditional)
  requires: Methionine aminopeptidase (EC 3.4.11.18) OR Cytosol aminopeptidase PepA (EC 3.4.11.1) OR Aminopeptidase YpdF (MP-, MA-, MS-, AP-, NP- specific) OR Membrane alanine aminopeptidase N (EC 3.4.11.2) OR Aminoacyl-histidine dipeptidase (Peptidase D) (EC 3.4.13.3) OR Isoaspartyl aminopeptidase (EC 3.4.19.5) OR Peptidase B (EC 3.4.11.23) OR Asp-X dipeptidase
H2O + L-alanylglycine <=> Glycine + L-Alanine (rxn12641; conditional)
  requires: Methionine aminopeptidase (EC 3.4.11.18) OR Cytosol aminopeptidase PepA (EC 3.4.11.1) OR Aminopeptidase YpdF (MP-, MA-, MS-, AP-, NP- specific) OR Membrane alanine aminopeptidase N (EC 3.4.11.2) OR Aminoacyl-histidine dipeptidase (Peptidase D) (EC 3.4.13.3) OR Isoaspartyl aminopeptidase (EC 3.4.19.5) OR Peptidase B (EC 3.4.11.23) OR Asp-X dipeptidase
H2O + Ala-His <=> L-Alanine + H+ + L-Histidine (rxn12642; conditional)
  requires: Methionine aminopeptidase (EC 3.4.11.18) OR Cytosol aminopeptidase PepA (EC 3.4.11.1) OR Aminopeptidase YpdF (MP-, MA-, MS-, AP-, NP- specific) OR Membrane alanine aminopeptidase N (EC 3.4.11.2) OR Aminoacyl-histidine dipeptidase (Peptidase D) (EC 3.4.13.3) OR Isoaspartyl aminopeptidase (EC 3.4.19.5) OR Peptidase B (EC 3.4.11.23) OR Asp-X dipeptidase
H2O + gly-asp-L <=> Glycine + L-Aspartate (rxn12637; conditional)
  requires: Methionine aminopeptidase (EC 3.4.11.18) OR Cytosol aminopeptidase PepA (EC 3.4.11.1) OR Aminopeptidase YpdF (MP-, MA-, MS-, AP-, NP- specific) OR Membrane alanine aminopeptidase N (EC 3.4.11.2) OR Aminoacyl-histidine dipeptidase (Peptidase D) (EC 3.4.13.3) OR Isoaspartyl aminopeptidase (EC 3.4.19.5) OR Peptidase B (EC 3.4.11.23) OR Asp-X dipeptidase
L-Aspartate [outside] + H+ [outside] <=> L-Aspartate [inside] + H+ [inside] (rxn05217; conditional)
  requires: (Proton/aspartate symport protein AND Anaerobic C4-dicarboxylate transporter DcuB) OR Glutamate-aspartate carrier protein
H2O + gly-pro-L => Glycine + L-Proline (rxn12638; conditional)
  requires: Methionine aminopeptidase (EC 3.4.11.18) OR Cytosol aminopeptidase PepA (EC 3.4.11.1) OR Aminopeptidase YpdF (MP-, MA-, MS-, AP-, NP- specific) OR Membrane alanine aminopeptidase N (EC 3.4.11.2) OR Aminoacyl-histidine dipeptidase (Peptidase D) (EC 3.4.13.3) OR Isoaspartyl aminopeptidase (EC 3.4.19.5) OR Peptidase B (EC 3.4.11.23) OR Asp-X dipeptidase
H2O + Ala-Gln <=> L-Alanine + L-Glutamine (rxn12639; conditional)
  requires: Methionine aminopeptidase (EC 3.4.11.18) OR Cytosol aminopeptidase PepA (EC 3.4.11.1) OR Aminopeptidase YpdF (MP-, MA-, MS-, AP-, NP- specific) OR Membrane alanine aminopeptidase N (EC 3.4.11.2) OR Aminoacyl-histidine dipeptidase (Peptidase D) (EC 3.4.13.3) OR Isoaspartyl aminopeptidase (EC 3.4.19.5) OR Peptidase B (EC 3.4.11.23) OR Asp-X dipeptidase
H2O + ala-L-glu-L <=> L-Glutamate + L-Alanine (rxn12640; conditional)
  requires: Methionine aminopeptidase (EC 3.4.11.18) OR Cytosol aminopeptidase PepA (EC 3.4.11.1) OR Aminopeptidase YpdF (MP-, MA-, MS-, AP-, NP- specific) OR Membrane alanine aminopeptidase N (EC 3.4.11.2) OR Aminoacyl-histidine dipeptidase (Peptidase D) (EC 3.4.13.3) OR Isoaspartyl aminopeptidase (EC 3.4.19.5) OR Peptidase B (EC 3.4.11.23) OR Asp-X dipeptidase
H2O + Ala-Leu => L-Alanine + L-Leucine (rxn12643; conditional)
  requires: Methionine aminopeptidase (EC 3.4.11.18) OR Cytosol aminopeptidase PepA (EC 3.4.11.1) OR Aminopeptidase YpdF (MP-, MA-, MS-, AP-, NP- specific) OR Membrane alanine aminopeptidase N (EC 3.4.11.2) OR Aminoacyl-histidine dipeptidase (Peptidase D) (EC 3.4.13.3) OR Isoaspartyl aminopeptidase (EC 3.4.19.5) OR Peptidase B (EC 3.4.11.23) OR Asp-X dipeptidase
H+ [outside] + L-Leucine [outside] <=> H+ [inside] + L-Leucine [inside] (rxn05243; conditional)
  requires: Branched-chain amino acid transport system carrier protein OR branched-chain amino acid transport
H2O + ala-L-Thr-L <=> L-Alanine + L-Threonine (rxn12644; conditional)
  requires: Methionine aminopeptidase (EC 3.4.11.18) OR Cytosol aminopeptidase PepA (EC 3.4.11.1) OR Aminopeptidase YpdF (MP-, MA-, MS-, AP-, NP- specific) OR Membrane alanine aminopeptidase N (EC 3.4.11.2) OR Aminoacyl-histidine dipeptidase (Peptidase D) (EC 3.4.13.3) OR Isoaspartyl aminopeptidase (EC 3.4.19.5) OR Peptidase B (EC 3.4.11.23) OR Asp-X dipeptidase
H2O + gly-asn-L <=> Glycine + L-Asparagine (rxn12645; conditional)
  requires: Methionine aminopeptidase (EC 3.4.11.18) OR Cytosol aminopeptidase PepA (EC 3.4.11.1) OR Aminopeptidase YpdF (MP-, MA-, MS-, AP-, NP- specific) OR Membrane alanine aminopeptidase N (EC 3.4.11.2) OR Aminoacyl-histidine dipeptidase (Peptidase D) (EC 3.4.13.3) OR Isoaspartyl aminopeptidase (EC 3.4.19.5) OR Peptidase B (EC 3.4.11.23) OR Asp-X dipeptidase
H+ [outside] + L-Asparagine [outside] <=> H+ [inside] + L-Asparagine [inside] (rxn05508; conditional)
  requires: Anaerobic C4-dicarboxylate transporter DcuB
H2O + Gly-Gln <=> Glycine + L-Glutamine (rxn12646; conditional)
  requires: Methionine aminopeptidase (EC 3.4.11.18) OR Cytosol aminopeptidase PepA (EC 3.4.11.1) OR Aminopeptidase YpdF (MP-, MA-, MS-, AP-, NP- specific) OR Membrane alanine aminopeptidase N (EC 3.4.11.2) OR Aminoacyl-histidine dipeptidase (Peptidase D) (EC 3.4.13.3) OR Isoaspartyl aminopeptidase (EC 3.4.19.5) OR Peptidase B (EC 3.4.11.23) OR Asp-X dipeptidase
H2O + Gly-Cys <=> Glycine + L-Cysteine (rxn12844; conditional)
  requires: Methionine aminopeptidase (EC 3.4.11.18) OR Cytosol aminopeptidase PepA (EC 3.4.11.1) OR Aminopeptidase YpdF (MP-, MA-, MS-, AP-, NP- specific) OR Membrane alanine aminopeptidase N (EC 3.4.11.2) OR Aminoacyl-histidine dipeptidase (Peptidase D) (EC 3.4.13.3) OR Isoaspartyl aminopeptidase (EC 3.4.19.5) OR Peptidase B (EC 3.4.11.23) OR Asp-X dipeptidase
Succinate + H+ + Cystathionine <=> L-Cysteine + O-Succinyl-L-homoserine (rxn01816; conditional)
  requires: Cystathionine gamma-synthase (EC 2.5.1.48)
H2O + Cystathionine => NH3 + Pyruvate + Homocysteine (rxn00950; conditional)
  requires: Cystathionine beta-lyase (EC 4.4.1.8) OR Cystathionine beta-lyase, type II (EC 4.4.1.8)
L-Lactate + Menaquinone 8 => Pyruvate + Menaquinol 8 (rxn08793; conditional)
  requires: L-lactate dehydrogenase (EC 1.1.1.27)
Fumarate + Menaquinol 8 <=> Succinate + Menaquinone 8 (rxn08527; conditional)
  requires: (Fumarate reductase flavoprotein subunit (EC 1.3.99.1) AND Fumarate reductase subunit D AND Succinate dehydrogenase hydrophobic membrane anchor protein AND Succinate dehydrogenase cytochrome b558 subunit AND Succinate dehydrogenase cytochrome b-556 subunit AND Fumarate reductase subunit C) OR Succinate dehydrogenase flavoprotein subunit (EC 1.3.99.1) OR (Succinate dehydrogenase flavoprotein subunit (EC 1.3.99.1) AND Succinate dehydrogenase iron-sulfur protein (EC 1.3.99.1))
H2O + Gly-Leu <=> Glycine + L-Leucine (rxn12845; conditional)
  requires: Methionine aminopeptidase (EC 3.4.11.18) OR Cytosol aminopeptidase PepA (EC 3.4.11.1) OR Aminopeptidase YpdF (MP-, MA-, MS-, AP-, NP- specific) OR Membrane alanine aminopeptidase N (EC 3.4.11.2) OR Aminoacyl-histidine dipeptidase (Peptidase D) (EC 3.4.13.3) OR Isoaspartyl aminopeptidase (EC 3.4.19.5) OR Peptidase B (EC 3.4.11.23) OR Asp-X dipeptidase
H2O + Gly-Phe <=> Glycine + L-Phenylalanine (rxn12846; conditional)
  requires: Methionine aminopeptidase (EC 3.4.11.18) OR Cytosol aminopeptidase PepA (EC 3.4.11.1) OR Aminopeptidase YpdF (MP-, MA-, MS-, AP-, NP- specific) OR Membrane alanine aminopeptidase N (EC 3.4.11.2) OR Aminoacyl-histidine dipeptidase (Peptidase D) (EC 3.4.13.3) OR Isoaspartyl aminopeptidase (EC 3.4.19.5) OR Peptidase B (EC 3.4.11.23) OR Asp-X dipeptidase
H2O + Gly-Tyr <=> Glycine + L-Tyrosine (rxn12847; conditional)
  requires: Methionine aminopeptidase (EC 3.4.11.18) OR Cytosol aminopeptidase PepA (EC 3.4.11.1) OR Aminopeptidase YpdF (MP-, MA-, MS-, AP-, NP- specific) OR Membrane alanine aminopeptidase N (EC 3.4.11.2) OR Aminoacyl-histidine dipeptidase (Peptidase D) (EC 3.4.13.3) OR Isoaspartyl aminopeptidase (EC 3.4.19.5) OR Peptidase B (EC 3.4.11.23) OR Asp-X dipeptidase
ATP + L-Tyrosine + L-Cysteine + 1-deoxy-D-xylulose5-phosphate => H2O + CO2 + PPi + AMP + L-Alanine + H+ + 4-Methyl-5--2-phosphoethyl-thiazole + 4-Hydroxy-benzylalcohol (rxn09310; conditional)
  requires: Thiazole biosynthesis protein ThiH AND Sulfur carrier protein adenylyltransferase ThiF AND Sulfur carrier protein ThiS AND Thiazole biosynthesis protein ThiG AND Thiamine biosynthesis protein thiI AND Cysteine desulfurase (EC 2.8.1.7)
(nothing) => Protein biosynthesis (rxn13782; conditional)
  requires: Prolyl-tRNA synthetase (EC 6.1.1.15) AND Histidyl-tRNA synthetase (EC 6.1.1.21) AND Lysyl-tRNA synthetase (class II) (EC 6.1.1.6) AND Methionyl-tRNA synthetase (EC 6.1.1.10) AND Glycyl-tRNA synthetase beta chain (EC 6.1.1.14) AND SSU ribosomal protein S18p AND Cysteinyl-tRNA synthetase (EC 6.1.1.16) AND LSU ribosomal protein L10p (P0) AND LSU ribosomal protein L2p (L8e) AND LSU ribosomal protein L27p AND LSU ribosomal protein L30p (L7e) AND LSU ribosomal protein L18p (L5e) AND SSU ribosomal protein S2p (SAe) AND SSU ribosomal protein S21p AND SSU ribosomal protein S14p (S29e) AND LSU ribosomal protein L20p AND Threonyl-tRNA synthetase (EC 6.1.1.3) AND SSU ribosomal protein S13p (S18e) AND SSU ribosomal protein S9p (S16e) AND Aspartyl-tRNA synthetase (EC 6.1.1.12) AND LSU ribosomal protein L16p (L10e) AND LSU ribosomal protein L32p AND LSU ribosomal protein L35p AND SSU ribosomal protein S19p (S15e) AND SSU ribosomal protein S10p (S20e) AND Aspartyl-tRNA(Asn) amidotransferase subunit A (EC 6.3.5.6) AND LSU ribosomal protein L13p (L13Ae) AND LSU ribosomal protein L3p (L3e) AND Valyl-tRNA synthetase (EC 6.1.1.9) AND Tyrosyl-tRNA synthetase (EC 6.1.1.1) AND Arginyl-tRNA synthetase (EC 6.1.1.19) AND LSU ribosomal protein L14p (L23e) AND Aspartyl-tRNA(Asn) amidotransferase subunit B (EC 6.3.5.6) AND LSU ribosomal protein L34p AND LSU ribosomal protein L9p AND Tryptophanyl-tRNA synthetase (EC 6.1.1.2) AND LSU ribosomal protein L23p (L23Ae) AND Aspartyl-tRNA(Asn) amidotransferase subunit C (EC 6.3.5.6) AND LSU ribosomal protein L5p (L11e) AND Isoleucyl-tRNA synthetase (EC 6.1.1.5) AND LSU ribosomal protein L15p (L27Ae) AND LSU ribosomal protein L19p AND LSU ribosomal protein L4p (L1e) AND LSU ribosomal protein L7/L12 (P1/P2) AND Leucyl-tRNA synthetase (EC 6.1.1.4) AND LSU ribosomal protein L33p AND Alanyl-tRNA synthetase (EC 6.1.1.7) AND SSU ribosomal protein S3p (S3e) AND Methionyl-tRNA formyltransferase (EC 2.1.2.9) AND SSU ribosomal protein S20p AND SSU ribosomal protein S17p (S11e) AND SSU ribosomal protein S16p AND LSU ribosomal protein L1p (L10Ae) AND LSU ribosomal protein L6p (L9e) AND tRNA(Ile)-lysidine synthetase AND Glycyl-tRNA synthetase alpha chain (EC 6.1.1.14) AND Asparaginyl-tRNA synthetase (EC 6.1.1.22) AND SSU ribosomal protein S8p (S15Ae) AND SSU ribosomal protein S6p AND LSU ribosomal protein L36p AND SSU ribosomal protein S7p (S5e) AND Phenylalanyl-tRNA synthetase beta chain (EC 6.1.1.20) AND SSU ribosomal protein S15p (S13e) AND SSU ribosomal protein S5p (S2e) AND LSU ribosomal protein L17p AND SSU ribosomal protein S4p (S9e) AND Glutamyl-tRNA synthetase (EC 6.1.1.17) AND LSU ribosomal protein L31p AND LSU ribosomal protein L28p AND SSU ribosomal protein S12p (S23e) AND Phenylalanyl-tRNA synthetase alpha chain (EC 6.1.1.20) AND SSU ribosomal protein S11p (S14e) AND LSU ribosomal protein L22p (L17e) AND Seryl-tRNA synthetase (EC 6.1.1.11) AND LSU ribosomal protein L29p (L35e) AND LSU ribosomal protein L21p AND LSU ribosomal protein L24p (L26e)
(nothing) => DNA replication (rxn13783; conditional)
  requires: DNA topoisomerase I (EC 5.99.1.2) AND Chromosomal replication initiator protein DnaA AND Replicative DNA helicase (EC 3.6.1.-) [SA14-24] AND DNA ligase (EC 6.5.1.2) AND Single-stranded DNA-binding protein AND ATP-dependent DNA ligase (EC 6.5.1.1) AND DNA polymerase III alpha subunit (EC 2.7.7.7) AND Helicase loader DnaI AND Segregation and condensation protein B AND Topoisomerase IV subunit A (EC 5.99.1.-) AND DNA gyrase subunit B (EC 5.99.1.3) AND DNA-binding protein HBsu AND DNA primase (EC 2.7.7.-) AND Helicase PriA essential for oriC/DnaA-independent DNA replication AND DNA polymerase III delta subunit (EC 2.7.7.7) AND DNA gyrase subunit A (EC 5.99.1.3) AND Segregation and condensation protein A AND ATP-dependent DNA helicase UvrD/PcrA AND DNA polymerase III beta subunit (EC 2.7.7.7) AND Chromosome partition protein smc AND DNA polymerase III delta prime subunit (EC 2.7.7.7) AND Topoisomerase IV subunit B (EC 5.99.1.-) AND DNA polymerase III subunits gamma and tau (EC 2.7.7.7)
(nothing) => RNA transcription (rxn13784; conditional)
  requires: DNA-directed RNA polymerase beta' subunit (EC 2.7.7.6) AND Ribonuclease P protein component (EC 3.1.26.5) AND Ribonuclease III (EC 3.1.26.3) AND RNA polymerase sigma factor RpoD AND Two-component sensor kinase SA14-24 AND tRNA nucleotidyltransferase (EC 2.7.7.21) (EC 2.7.7.25) AND DNA-directed RNA polymerase alpha subunit (EC 2.7.7.6) AND DNA-directed RNA polymerase beta subunit (EC 2.7.7.6) AND Transcription termination protein NusA AND tRNA (cytosine34-2'-O-)-methyltransferase (EC 2.1.1.-) AND Two-component response regulator SA14-24 AND tRNA (Guanine37-N1) -methyltransferase (EC 2.1.1.31) AND tRNA (5-methylaminomethyl-2-thiouridylate)-methyltransferase (EC 2.1.1.61)
H2O [inside] + ATP [inside] + Xylose [outside] => ADP [inside] + Phosphate [inside] + H+ [inside] + Xylose [inside] (rxn05167; conditional)
  requires: D-xylose transport ATP-binding protein XylG AND Xylose ABC transporter, periplasmic xylose-binding protein XylF AND Xylose ABC transporter, permease protein XylH
H+ [outside] + Xylose [outside] <=> H+ [inside] + Xylose [inside] (rxn05671; conditional)
  requires: Arabinose-proton symporter OR Xyloside transporter XynT OR (D-xylose proton-symporter XylT AND D-xylose proton-symporter XylE)
H2O [inside] + ATP [inside] + Ni2+ [outside] => ADP [inside] + Phosphate [inside] + H+ [inside] + Ni2+ [inside] (rxn05174; conditional)
  requires: HoxN/HupN/NixA family nickel/cobalt transporter
H+ [outside] + Guanosine [outside] <=> H+ [inside] + Guanosine [inside] (rxn05204; conditional)
  requires: Nucleoside permease nupG
H+ [outside] + Citrate [outside] <=> H+ [inside] + Citrate [inside] (rxn05211; conditional)
  requires: Citrate transporter
D-Glucose [outside] + H+ [inside] + D-Mannose [inside] <=> D-Glucose [inside] + H+ [outside] + D-Mannose [outside] (rxn05225; conditional)
  requires: Glucose/mannose:H+ symporter GlcP
D-Glucose [outside] + H+ [outside] => D-Glucose [inside] + H+ [inside] (rxn05573; conditional)
  requires: Homolog of fucose/glucose/galactose permeases OR Glucose/mannose:H+ symporter GlcP
H+ [outside] + L-Isoleucine [outside] <=> H+ [inside] + L-Isoleucine [inside] (rxn05244; conditional)
  requires: Branched-chain amino acid transport system carrier protein OR branched-chain amino acid transport
Phosphate [outside] + 3 Na+ [outside] => Phosphate [inside] + 3 Na+ [inside] (rxn05313; conditional)
  requires: Sodium-dependent phosphate transporter
H2O [inside] + ATP [inside] + Na+ [inside] => ADP [inside] + Phosphate [inside] + H+ [inside] + Na+ [outside] (rxn05622; conditional)
  requires: catalyses ATP-dependent electrogenic Na+ extrusion without mechanistically coupled H+ or K+ uptake
Ca2+ [inside] + H+ [outside] <=> Ca2+ [outside] + H+ [inside] (rxn05514; conditional)
  requires: Calcium/proton antiporter OR calcium/proton exchanger
H2O [inside] + ATP [inside] + Cd2+ [inside] => ADP [inside] + Phosphate [inside] + H+ [inside] + Cd2+ [outside] (rxn05516; conditional)
  requires: Lead, cadmium, zinc and mercury transporting ATPase (EC 3.6.3.3) (EC 3.6.3.5)
H+ [outside] + chromate [inside] <=> H+ [inside] + chromate [outside] (rxn05526; conditional)
  requires: Chromate transport protein
H+ [outside] + GABA [outside] <=> H+ [inside] + GABA [inside] (rxn05564; conditional)
  requires: gamma-aminobutyrate (GABA) permease
H+ [outside] + Galactose [outside] <=> H+ [inside] + Galactose [inside] (rxn05566; conditional)
  requires: Arabinose-proton symporter OR Homolog of fucose/glucose/galactose permeases OR Galactose-proton symport
H2O [inside] + ATP [inside] + LACT [outside] => ADP [inside] + Phosphate [inside] + H+ [inside] + LACT [inside] (rxn05598; conditional)
  requires: Predicted rhamnose oligosaccharide ABC transport system, permease component 2 AND Predicted rhamnose oligosaccharide ABC transport system, substrate-binding component AND Predicted rhamnose oligosaccharide ABC transport system, permease component
H+ [outside] + D-Mannose [outside] <=> H+ [inside] + D-Mannose [inside] (rxn05611; conditional)
  requires: Glucose/mannose:H+ symporter GlcP
H+ [outside] + L-Valine [outside] <=> H+ [inside] + L-Valine [inside] (rxn05669; conditional)
  requires: Branched-chain amino acid transport system carrier protein OR branched-chain amino acid transport
ATP + H2CO3 + Holo-[carboxylase] <=> ADP + Phosphate + H+ + Carboxybiotin-carboxyl-carrier protein (rxn06672; conditional)
  requires: Biotin-protein ligase (EC 6.3.4.15) AND Biotin carboxyl carrier protein of acetyl-CoA carboxylase AND Biotin operon repressor AND Biotin carboxylase of acetyl-CoA carboxylase (EC 6.3.4.14)
Acetyl-CoA + Carboxybiotin-carboxyl-carrier protein => Malonyl-CoA + Holo-[carboxylase] (rxn06673; conditional)
  requires: Acetyl-coenzyme A carboxyl transferase alpha chain (EC 6.4.1.2) AND Acetyl-coenzyme A carboxyl transferase beta chain (EC 6.4.1.2)
NAD + CoA + 2-Oxoglutarate => NADH + CO2 + Succinyl-CoA (rxn08094; conditional)
  requires: (Pyruvate dehydrogenase E1 component alpha subunit (EC 1.2.4.1) AND Pyruvate dehydrogenase E1 component beta subunit (EC 1.2.4.1)) OR 2-oxoglutarate dehydrogenase E1 component (EC 1.2.4.2) OR Dihydrolipoamide dehydrogenase of 2-oxoglutarate dehydrogenase (EC 1.8.1.4) OR Dihydrolipoamide succinyltransferase component (E2) of 2-oxoglutarate dehydrogenase complex (EC 2.3.1.61)
L-Lactate + Ubiquinone-8 => Pyruvate + Ubiquinol-8 (rxn08792; conditional)
  requires: L-lactate dehydrogenase (EC 1.1.1.27)
H+ [outside] + Nitrate [inside] + Ubiquinol-8 [inside] => H2O [inside] + Nitrite [inside] + Ubiquinone-8 [inside] (rxn10120; conditional)
  requires: (Nitrate reductase cytochrome c550-type subunit AND Polyferredoxin NapH (periplasmic nitrate reductase) AND Ferredoxin-type protein NapG (periplasmic nitrate reductase) AND Cytochrome c-type protein NapC) OR Periplasmic nitrate reductase precursor (EC 1.7.99.4) OR Assimilatory nitrate reductase large subunit (EC:1.7.99.4) OR Respiratory nitrate reductase subunit, conjectural (EC 1.7.99.4) OR (Respiratory nitrate reductase delta chain (EC 1.7.99.4) AND Respiratory nitrate reductase beta chain (EC 1.7.99.4) AND Respiratory nitrate reductase gamma chain (EC 1.7.99.4) AND Respiratory nitrate reductase alpha chain (EC 1.7.99.4))
Succinate + Ubiquinone-8 => Fumarate + Ubiquinol-8 (rxn09272; conditional)
  requires: (Fumarate reductase flavoprotein subunit (EC 1.3.99.1) AND Fumarate reductase subunit D AND Succinate dehydrogenase hydrophobic membrane anchor protein AND Succinate dehydrogenase cytochrome b558 subunit AND Succinate dehydrogenase cytochrome b-556 subunit AND Fumarate reductase subunit C) OR Succinate dehydrogenase flavoprotein subunit (EC 1.3.99.1) OR (Succinate dehydrogenase flavoprotein subunit (EC 1.3.99.1) AND Succinate dehydrogenase iron-sulfur protein (EC 1.3.99.1))
L-Serine + CDP-1,2-didodecanoylglycerol => CMP + 2 H+ + phosphatidylserine didodecanoyl (rxn09205; conditional)
  requires: CDP-diacylglycerol--serine O-phosphatidyltransferase (EC 2.7.8.8)
L-Serine + CDP-1,2-ditetradecanoylglycerol => CMP + 2 H+ + phosphatidylserine ditetradecanoyl (rxn09206; conditional)
  requires: CDP-diacylglycerol--serine O-phosphatidyltransferase (EC 2.7.8.8)
L-Serine + CDP-1,2-ditetradec-7-enoylglycerol => CMP + 2 H+ + phosphatidylserine ditetradec-7-enoyl (rxn09207; conditional)
  requires: CDP-diacylglycerol--serine O-phosphatidyltransferase (EC 2.7.8.8)
L-Serine + CDP-1,2-dihexadecanoylglycerol => CMP + 2 H+ + phosphatidylserine dihexadecanoyl (rxn09208; conditional)
  requires: CDP-diacylglycerol--serine O-phosphatidyltransferase (EC 2.7.8.8)
L-Serine + CDP-1,2-dihexadec-9-enoylglycerol => CMP + 2 H+ + phosphatidylserine dihexadec-9-enoyl (rxn09209; conditional)
  requires: CDP-diacylglycerol--serine O-phosphatidyltransferase (EC 2.7.8.8)
L-Serine + CDP-1,2-dioctadecanoylglycerol => CMP + 2 H+ + phosphatidylserine dioctadecanoyl (rxn09210; conditional)
  requires: CDP-diacylglycerol--serine O-phosphatidyltransferase (EC 2.7.8.8)
L-Serine + CDP-1,2-dioctadec-11-enoylglycerol => CMP + 2 H+ + phosphatidylserine dioctadec-11-enoyl (rxn09211; conditional)
  requires: CDP-diacylglycerol--serine O-phosphatidyltransferase (EC 2.7.8.8)
2-Oxoglutarate [inside] + L-Malate [outside] <=> 2-Oxoglutarate [outside] + L-Malate [inside] (rxn09699; conditional)
  requires: 2-oxoglutarate/malate translocator-like protein
H+ [outside] + Nitrate [inside] + Menaquinol 8 [inside] => H2O [inside] + Nitrite [inside] + Menaquinone 8 [inside] (rxn10121; conditional)
  requires: Periplasmic nitrate reductase precursor (EC 1.7.99.4) OR Assimilatory nitrate reductase large subunit (EC:1.7.99.4) OR Nitrite reductase [NAD(P)H] large subunit (EC 1.7.1.4) OR Respiratory nitrate reductase subunit, conjectural (EC 1.7.99.4) OR (Respiratory nitrate reductase delta chain (EC 1.7.99.4) AND Respiratory nitrate reductase beta chain (EC 1.7.99.4) AND Respiratory nitrate reductase gamma chain (EC 1.7.99.4) AND Respiratory nitrate reductase alpha chain (EC 1.7.99.4))
FADH2 + Ubiquinone-8 => FAD + Ubiquinol-8 (rxn10126; conditional)
  requires: Succinate dehydrogenase cytochrome b-556 subunit OR Succinate dehydrogenase hydrophobic membrane anchor protein OR (Succinate dehydrogenase flavoprotein subunit (EC 1.3.99.1) AND Succinate dehydrogenase iron-sulfur protein (EC 1.3.99.1)) OR Succinate dehydrogenase cytochrome b558 subunit
H+ [inside] + (CH3)3NO [inside] + Menaquinol 8 [outside] => H2O [inside] + (CH3)3N [inside] + Menaquinone 8 [outside] (rxn10127; conditional)
  requires: Trimethylamine-N-oxide reductase (EC 1.6.6.9) OR Cytochrome c-type protein TorY OR Cytochrome c-type protein TorC
H+ [inside] + (CH3)3NO [inside] + 2-Demethylmenaquinol 8 [outside] <=> H2O [inside] + (CH3)3N [inside] + 2-Demethylmenaquinone 8 [outside] (rxn10128; conditional)
  requires: Cytochrome c-type protein TorC OR Trimethylamine-N-oxide reductase (EC 1.6.6.9) OR Cytochrome c-type protein TorY
Nicotinamide ribonucleotide [outside] <=> Nicotinamide ribonucleotide [inside] (rxn10181; conditional)
  requires: Ribosyl nicotinamide transporter, PnuC-like
Glycerol-3-phosphate + CDP-1,2-diisoheptadecanoylglycerol <=> CMP + Diisoheptadecanoylphosphatidylglycerophosphate (rxn10259; conditional)
  requires: CDP-diacylglycerol--glycerol-3-phosphate 3-phosphatidyltransferase (EC 2.7.8.5)
Glycerol-3-phosphate + CDP-1,2-dianteisoheptadecanoylglycerol <=> CMP + Dianteisoheptadecanoylphosphatidylglycerophosphate (rxn10260; conditional)
  requires: CDP-diacylglycerol--glycerol-3-phosphate 3-phosphatidyltransferase (EC 2.7.8.5)
Glycerol-3-phosphate + CDP-1,2-diisotetradecanoylglycerol <=> CMP + Diisotetradecanoylphosphatidylglycerophosphate (rxn10261; conditional)
  requires: CDP-diacylglycerol--glycerol-3-phosphate 3-phosphatidyltransferase (EC 2.7.8.5)
Glycerol-3-phosphate + CDP-1,2-diisopentadecanoylglycerol <=> CMP + Diisopentadecanoylphosphatidylglycerophosphate (rxn10262; conditional)
  requires: CDP-diacylglycerol--glycerol-3-phosphate 3-phosphatidyltransferase (EC 2.7.8.5)
Glycerol-3-phosphate + CDP-1,2-dianteisopentadecanoylglycerol <=> CMP + Dianteisopentadecanoylphosphatidylglycerophosphate (rxn10263; conditional)
  requires: CDP-diacylglycerol--glycerol-3-phosphate 3-phosphatidyltransferase (EC 2.7.8.5)
Glycerol-3-phosphate + CDP-1,2-diisohexadecanoylglycerol <=> CMP + Diisohexadecanoylphosphatidylglycerophosphate (rxn10264; conditional)
  requires: CDP-diacylglycerol--glycerol-3-phosphate 3-phosphatidyltransferase (EC 2.7.8.5)
H2O [inside] + ATP [inside] + Hg2+ [inside] => ADP [inside] + Phosphate [inside] + H+ [inside] + Hg2+ [outside] (rxn10343; conditional)
  requires: Lead, cadmium, zinc and mercury transporting ATPase (EC 3.6.3.3) (EC 3.6.3.5)
H2O [inside] + ATP [inside] + Pb [inside] => ADP [inside] + Phosphate [inside] + H+ [inside] + Pb [outside] (rxn10344; conditional)
  requires: Lead, cadmium, zinc and mercury transporting ATPase (EC 3.6.3.3) (EC 3.6.3.5)
H+ [outside] + Citrate-Mg [outside] <=> H+ [inside] + Citrate-Mg [inside] (rxn10855; conditional)
  requires: Magnesium citrate secondary transporter
NH3 [outside] + K+ [inside] <=> NH3 [inside] + K+ [outside] (rxn10868; conditional)
  requires: ammonium transporter family protein